SHV3, glycerophosphoryl diester phosphodiesterase-like 3 (Arabidopsis thaliana)
============================================================

Lipid-related gene in the LIPID MAPS Proteome Database (LMP010984). Gene ID 828776. UniProt Q9SZ11.

Synonyms: F10M23.30; F10M23_30; GLYCEROPHOSPHODIESTERASE-LIKE 2; GPDL2; MRH5; MUTANT ROOT HAIR 5; SHAVEN 3; SHV3
Alternate names: glycerophosphoryl diester phosphodiesterase-like 3
EC Number: 3.1.4.46
Summary: Glycerophosphoryl diester phosphodiesterase-like protein involved in cell wall cellulose accumulation and pectin linking. Impacts root hair, trichome and epidermal cell development.
Catalytic Activity: A glycerophosphodiester + H(2)O = an alcohol + sn-glycerol 3-phosphate. {ECO:0000250 UniProtKB:Q7Y208}.
Disruption Phenotype: Defective in root hair formation (PubMed:16367956, PubMed:18718934). This phenotype is partially suprressed by application of exogenous borate (PubMed:18718934). {ECO:0000269 PubMed:16367956, ECO:0000269 PubMed:18718934}.
Function: Involved in primary cell wall organization. Required for the accumulation of crystalline cellulose. {ECO:0000269 PubMed:18718934}.
Similarity: Belongs to the glycerophosphoryl diester phosphodiesterase family. {ECO:0000305}.
Similarity: Contains 2 GP-PDE domains. {ECO:0000305}.
Subcellular Location: Cell membrane {ECO:0000269 PubMed:18718934}; Lipid-anchor, GPI-anchor {ECO:0000269 PubMed:12805588, ECO:0000269 PubMed:14517339, ECO:0000269 PubMed:16602701}.
Tissue Specificity: Expressed in roots, shoots, rosette and cauline leaves, stems, flowers and siliques. {ECO:0000269 PubMed:18718934, ECO:0000269 PubMed:21323773}.
GO function: glycerophosphodiester phosphodiesterase activity (IEA)
GO process: cell tip growth (IMP); glycerol metabolic process (IEA); guard cell morphogenesis (IGI); lipid metabolic process (IEA); plant-type cell wall cellulose metabolic process (IGI); root epidermal cell differentiation (IMP); root hair cell differentiation (IMP); trichome differentiation (IGI)
GO component: anchored component of membrane (TAS); anchored component of plasma membrane (IDA); plant-type cell wall (IDA); plasma membrane (IDA)
Domains: Glycerophosphoryl diester phosphodiesterase; PLC-like phosphodiesterase, TIM beta/alpha-barrel domain